Slc26a1 (MGI:MGI:2385894)
GO-CAM causal activity model. Organism: Mus musculus.

Annotated activities:
- Slc26a1 has chloride transmembrane transporter activity [direct assay: PMID 12590734]
- Slc26a1 acts causally upstream of or within chloride transport [direct assay: PMID 12590734]
- Slc26a1 acts causally upstream of or within oxalate transport [direct assay: PMID 12590734]
- Slc26a1 acts causally upstream of or within sulfate transmembrane transport [direct assay: PMID 12590734]
- Slc26a1 has oxalate transmembrane transporter activity [direct assay: PMID 12590734]
- Slc26a1 has sulfate transmembrane transporter activity [direct assay: PMID 12590734]